myricetin 3-O-beta-D-glucoside (cpd34451) in ModelSEED biochemistry

formula C21H19O13, charge -1, mass 480.381; SMILES O=c1c(O[C@@H]2O[C@H](CO)[C@@H](O)[C@H](O)[C@H]2O)c(-c2cc(O)c(O)c(O)c2)oc2cc([O-])cc(O)c12; InChIKey FOHXFLPXBUAOJM-LIBJPBHASA-M

Synonyms: 3-(beta-D-glucopyranosyloxy)-5-hydroxy-4-oxo-2-(3,4,5-trihydroxyphenyl)-4H-chromen-7-olate

MetaCyc CPD-14843; ChEBI 144444

Formed in:
- UDP-glucose + Myricetin => UDP + H+ + myricetin 3-O-beta-D-glucoside (rxn43464)
Consumed in:
- UDP-glucose + myricetin 3-O-beta-D-glucoside <=> UDP + H+ + myricetin 3-O-gentiobioside (rxn45291)
- UDP-glucose + myricetin 3-O-beta-D-glucoside <=> UDP + H+ + myricetin 3-O-beta-D-glucosyl-(1->2)-beta-D-glucoside (rxn54999)